Lactose degradation in Staphylococcus aureus (strain MRSA252)

Class: Carbohydrate metabolism

Sub-pathway: D-galactose 6-phosphate and beta-D-glucose from lactose 6-phosphate
Step 1 of 1: 6-phospho-beta-galactosidase, gene lacG (SAR2280), UniProt Q6GEP0, EC 3.2.1.85
  a 6-phospho-beta-D-galactoside + H2O = D-galactose 6-phosphate + an alcohol [RHEA:24568]
  Evidence for the pathway: by sequence model
